A KEGG ortholog group

## Pathways
* Bacterial invasion of epithelial cells (map05100)
* Shigellosis (map05131)

## Networks
* Shigella (nt06182)
* Shigella IpaB/C/D to ITGA/B-TALIN/VINCULIN signaling pathway (N01081)

## Functional classification
* KEGG Orthology (KO) > Brite Hierarchies > Protein families: signaling and cellular processes > Transporters
* Transporters > Other transporters > Pores ion channels

This ortholog is invasin D.
KEGG ortholog K13287
Symbol: sipD, ipaD, bipD

## Cross-references
* TC: 1.C.36.3

## References
* Kaniga K et al. Identification of two targets of the type III protein secretion system encoded by the inv and spa loci of Salmonella typhimurium that have homology to the Shigella IpaD and IpaA proteins. J Bacteriol 177:7078-85 (1995) PMID:8522512
* Cain RJ et al. Deciphering interplay between Salmonella invasion effectors. PLoS Pathog 4:e1000037 (2008) doi:10.1371/journal.ppat.1000037
* Picking WL et al. IpaD of Shigella flexneri is independently required for regulation of Ipa protein secretion and efficient insertion of IpaB and IpaC into host membranes. Infect Immun 73:1432-40 (2005) doi:10.1128/IAI.73.3.1432-1440.2005
